DUMP biosynthesis in Francisella tularensis subsp. tularensis (strain FSC 198)

Class: Pyrimidine metabolism

Sub-pathway: dUMP from dCTP (dUTP route)
Step 1 of 2: dCTP deaminase, gene dcd (FTF0993c), UniProt Q14HL3, EC 3.5.4.13
  dCTP + H2O + H(+) = dUTP + NH4(+) [RHEA:22680]
  Evidence for the pathway: by sequence model
Step 2 of 2: Deoxyuridine 5'-triphosphate nucleotidohydrolase, gene dut (FTF0319), UniProt Q14JC6, EC 3.6.1.23
  dUTP + H2O = dUMP + diphosphate + H(+) [RHEA:10248]
  Cofactors: Mg(2+)
  Function: This enzyme is involved in nucleotide metabolism: it produces dUMP, the immediate precursor of thymidine nucleotides and it decreases the intracellular concentration of dUTP so that uracil cannot be incorporated into DNA.
  Evidence for the pathway: by sequence model
